A KEGG ortholog group

[Functional classification]
  KEGG Orthology (KO) > Not Included in Pathway or Brite > Unclassified: signaling and cellular processes > Cell growth

Name of this ortholog: small acid-soluble spore protein B (major beta-type SASP)
KEGG ortholog K06419
Symbol: SASP-B, sspB

[Genes in model organisms]
  Bacillus subtilis subsp. subtilis 168: sspB
